STAT3: innate immunity interactions
Curated in InnateDB. Organism: Homo sapiens.

- BCKDK physically associates with STAT3 (physical association). pull down, epithelial cell, embryonic kidney cell line, PMID 21988832
- BICD1 physically associates with STAT3 (physical association). pull down, epithelial cell, embryonic kidney cell line, PMID 21988832
- CAPN1 physically associates with STAT3 (physical association). pull down, epithelial cell, embryonic kidney cell line, PMID 21988832
- CORO1A physically associates with STAT3 (physical association). pull down, epithelial cell, embryonic kidney cell line, PMID 21988832
- ECH1 physically associates with STAT3 (physical association). pull down, epithelial cell, embryonic kidney cell line, PMID 21988832
- GNL3 physically associates with STAT3 (physical association). pull down, epithelial cell, embryonic kidney cell line, PMID 21988832
- MORC4 physically associates with STAT3 (physical association). pull down, epithelial cell, embryonic kidney cell line, PMID 21988832
- MRPS31 physically associates with STAT3 (physical association). pull down, epithelial cell, embryonic kidney cell line, PMID 21988832
- NR4A1 physically associates with STAT3 (physical association). coimmunoprecipitation, epithelial cell, embryonic kidney cell line, PMID 21988832
- OGDHL physically associates with STAT3 (physical association). pull down, epithelial cell, embryonic kidney cell line, PMID 21988832
- RPS9 physically associates with STAT3 (physical association). coimmunoprecipitation, epithelial cell, embryonic kidney cell line, PMID 21988832
- SRI physically associates with STAT3 (physical association). pull down, epithelial cell, embryonic kidney cell line, PMID 21988832
- STAT3 physically associates with BCL2 promoter (physical association; BCL2 DNA). chromatin immunoprecipitation assay, glioblastoma cell line, PMID 15805299
- STAT3 physically associates with CCND1 promoter (physical association; CCND1 DNA). chromatin immunoprecipitation assay, glioblastoma cell line, PMID 15805299
- STAT3 physically associates with FOS gene (physical association; FOS DNA). electrophoretic mobility supershift assay, glioblastoma cell line, PMID 15805299
- STAT3 physically associates with FSCN1 promoter (physical association; FSCN1 DNA). chromatin immunoprecipitation assay, gastric adenocarcinoma cell line, PMID 24527098
- STAT3 physically associates with IL10 promoter (physical association; IL10 DNA). chromatin immunoprecipitation assay, B cell, peripheral blood, PMID 21398617
- STAT3 physically associates with IL13 promoter (physical association; IL13 DNA). chromatin immunoprecipitation assay, B cell, peripheral blood, PMID 21398617
- STAT3 physically associates with IL4 promoter (physical association; IL4 DNA). chromatin immunoprecipitation assay, B cell, peripheral blood, PMID 21398617
- STAT3 physically associates with IL5 promoter (physical association; IL5 DNA). chromatin immunoprecipitation assay, B cell, peripheral blood, PMID 21398617
- STAT3 physically associates with MCL1 promoter (physical association; MCL1 DNA). chromatin immunoprecipitation assay, glioblastoma cell line, PMID 15805299
- STAT3 physically associates with MICA promoter (physical association; MICA DNA). chromatin immunoprecipitation assay, B cell, multiple myeloma cell line, PMID 23686482
- STAT3 physically associates with STK11 promoter (physical association; STK11 DNA). chromatin immunoprecipitation assay, epithelial cell, breast adenocarcinoma cell line, PMID 24913037
- STAT3 physically associates with SULT2A1 (physical association). pull down, epithelial cell, embryonic kidney cell line, PMID 21988832